Reaction: 2 L-histidine (MNXM1107769) + L-threonine (MNXM142) = Threonyl-Histidinyl-Histidine (MNXM744911) + 2 H2O (WATER)
Mass and charge balanced.
Compounds:
- L-histidine (MNXM1107769; chebi:57595), C6H9N3O2, charge 0, SMILES [NH3+][C@@H](CC1=CNC=N1)C(=O)[O-]
- L-threonine (MNXM142; chebi:57926), C4H9NO3, charge 0, SMILES C[C@@H](O)[C@H]([NH3+])C(=O)[O-]
- Threonyl-Histidinyl-Histidine (MNXM744911; biggM:thrhishis), C16H23N7O5, charge 0, SMILES C[C@@H](O)[C@@H](N)C(=O)N[C@@H](CC1=CNC=N1)C(=O)N[C@H](CC1=CNC=N1)C(=O)O
- H2O (WATER; mnx:WATER), H2O, charge 0, SMILES [H]O[H]

The same reaction in each source database:
- BiGG: 2 L-Histidine + L-Threonine = 2 H2O H2O + Threonyl-Histidinyl-Histidine
- VMH: 2 Water + Threonyl-Histidinyl-Histidine => L-threonine + 2 L-histidine

Names: Metabolism (Formation/Degradation) of ThrHisHis

Source identifiers: BiGG THRHISHISr, VMH THRHISHISr
MetaNetX MNXR162976
